MNXR136184: Fatty acid biosynthesis (n-C14:1)

Reaction: 5 CO2 (MNXM13) + (Z)-tetradec-7-enoyl-[acyl-carrier protein] (MNXM1469) + 11 NADP(+) (MNXM5) + 5 ACP (MNXM740696) + 6 H2O (WATER) = acetoacetyl-[acp] (MNXM727386) + 5 Malonyl-acyl-carrierprotein- (MNXM731940) + 11 NADPH (MNXM738702)
Not balanced or not checked.
Compounds:
- CO2 (MNXM13; chebi:16526), CO2, charge 0, SMILES O=C=O
- (Z)-tetradec-7-enoyl-[acyl-carrier protein] (MNXM1469; chebi:76519), C14H25OS*, charge 0, SMILES [*]SC(=O)CCCCC/C=C\CCCCCC
- NADP(+) (MNXM5; chebi:58349), C21H25N7O17P3, charge -3, SMILES NC(=O)C1=CC=C[N+]([C@@H]2O[C@H](COP(=O)([O-])OP(=O)([O-])OC[C@H]3O[C@@H](N4C=NC5=C4N=CN=C5N)[C@H](OP(=O)([O-])[O-])[C@@H]3O)[C@@H](O)[C@H]2O)=C1
- ACP (MNXM740696; seedM:cpd11493)
- H2O (WATER; mnx:WATER), H2O, charge 0, SMILES [H]O[H]
- acetoacetyl-[acp] (MNXM727386; chebi:2393), C4H5O2S*, charge 0, SMILES [*]SC(=O)CC(C)=O
- Malonyl-acyl-carrierprotein- (MNXM731940; seedM:cpd11492)
- NADPH (MNXM738702; chebi:57783), C21H26N7O17P3, charge -4, SMILES NC(=O)C1=CN([C@@H]2O[C@H](COP(=O)([O-])OP(=O)([O-])OC[C@H]3O[C@@H](N4C=NC5=C4N=CN=C5N)[C@H](OP(=O)([O-])[O-])[C@@H]3O)[C@@H](O)[C@H]2O)C=CC1

The same reaction in each source database:
- ModelSEED rxn10102 (Fatty acid biosynthesis (n-C14:1); C141SN): 11 NADPH + 10 H+ + Acetoacetyl-ACP + 5 Malonyl-acyl-carrierprotein- = 6 H2O + 11 NADP + 5 CO2 + 5 ACP + Tetradecenoyl-ACP
